Organism: Janthinobacterium sp. (strain Marseille) (Minibacterium massiliensis)

Sub-pathway: D-glyceraldehyde 3-phosphate from glycerone phosphate
Step 1 of 1: Triosephosphate isomerase, gene tpiA (mma_1460), UniProt A6SY03, EC 5.3.1.1
  D-glyceraldehyde 3-phosphate = dihydroxyacetone phosphate [RHEA:18585]
  Location: Cytoplasm
  Evidence for the pathway: by sequence model

Sub-pathway: pyruvate from D-glyceraldehyde 3-phosphate
Step 2 of 5: Phosphoglycerate kinase, gene pgk (mma_2847), UniProt A6T1Z0, EC 2.7.2.3
  (2R)-3-phosphoglycerate + ATP = (2R)-3-phospho-glyceroyl phosphate + ADP [RHEA:14801]
  Location: Cytoplasm
  Evidence for the pathway: by sequence model
Step 4 of 5: Enolase, gene eno (mma_1270), UniProt A6SXG3, EC 4.2.1.11
  (2R)-2-phosphoglycerate = phosphoenolpyruvate + H2O [RHEA:10164]
  Cofactors: Mg(2+)
  Location: Cytoplasm. Secreted. Cell surface
  Function: Catalyzes the reversible conversion of 2-phosphoglycerate (2-PG) into phosphoenolpyruvate (PEP). It is essential for the degradation of carbohydrates via glycolysis.
  Evidence for the pathway: by sequence model

Pathway: glycolysis (carbohydrate degradation) in Janthinobacterium sp. (strain Marseille) (Minibacterium massiliensis).
